Class: protein

Ligands:
Approved drug: venetoclax (antagonist; pKi 6.3; human; PMID 23291630)
AZD5991 (antagonist; pKi 9.7; human; PMID 31580668)
obatoclax (antagonist; pKi 5.5; human; PMID 29407973)

Target: MCL1 apoptosis regulator, BCL2 family member
Family: B-cell lymphoma 2 (Bcl-2) protein family
Genes: human MCL1; mouse Mcl1; rat Mcl1